Implications of Sphingolipids on Aging and Age-Related Diseases
Implications of Sphingolipids on Aging and Age-Related Diseases. Shengxin Li, et al. Front Aging. 2021;2:797320. PMC9261390, F2

Summary of the impact each sphingolipid species have on the hallmarks of aging discussed in this review. (A) Early sphingolipid research uncovered the differential regulation of cell fate through the modulation of signaling pathways. Ceramide upregulation resulted in the activation of apoptosis and cell growth arrest while S1P is required for proper cellular growth. This is now known as the “Sphingolipid Rheostat” and is one of the fundamental concepts of sphingolipid biology. In age-related disease such as Alzheimer’s Disease (AD), Huntington’s Disease (HD), Parkinson’s Disease (PD) and Cancer, the alterations in sphingolipid metabolism follows the rheostat. Changes in either pro-apoptotic or pro-survival signaling pathway is negatively correlated in the other. (B) Contributions of the major sphingolipid metabolites to the hallmarks of aging as mentioned in this review.
